bis-D-fructos 2',1:2,1'-dianhydride (cpd25085) in ModelSEED biochemistry

formula C12H20O10, charge 0, mass 324.0; SMILES OC[C@H]1O[C@@]2(CO[C@]3(CO2)O[C@H](CO)[C@@H](O)[C@@H]3O)[C@@H](O)[C@@H]1O; InChIKey DKOQIDXJOZQKIG-IYDDCBTQSA-N

Synonyms: bis-D-fructose 2',1:2,1'-dianhydride; alpha-D-fructofuranose beta-D-fructofuranose 1,2':2,1'-dianhydride; alpha-D-fructofuranose beta-D-fructofuranose 2',1:2,1'-dianhydride; difructose anhydride I; diheterolevulosan

MetaCyc CPD-8197

Formed in:
- Inulobiose => H2O + bis-D-fructos 2',1:2,1'-dianhydride (rxn19480, EC 3.2.1.134)
- (nothing) => bis-D-fructos 2',1:2,1'-dianhydride (rxn57039)